A compound

Properties:
  Formula: C12H8N4O6S
  Exact mass: 336.0165
  Mol weight: 336.28

This compound is 2,3-Dioxo-6-nitro-7-sulfamoylbenzo[f]quinoxaline.
KEGG compound C13667
Also called: NBQX

Cross-references:
  CAS: 118876-58-7
  PubChem: 586260
  ChEBI: 31073
  PDB-CCD: E2Q[PDBj]
  J-GLOBAL: J356.947K
